succinate semialdehyde transporter (3-hydroxy-3-methylglutaryl-CoA transporter, ?, UniProt Z0Z000)

Organism: Arabidopsis thaliana

Transport
Succinic acid semialdehyde: Mitochondrial Matrix => Cytosol; transporter in Mitochondrial Inner Membrane

Function
3-hydroxy-3-methylglutaryl-CoA transporter is a predicted transporter localized to the mitochondria inner membrane that is theorized to import 3-hydroxy-3-methylglutaryl-CoA into the mitochondrial matrix from the cytosol.